Regulated entity: MPLKIP
Type: protein
Organism: Homo sapiens
Identifier: Q8TAP9
Protein name: M-phase-specific PLK1-interacting protein

Curated causal relations that act on it:
1. CDK1 (Cyclin-dependent kinase 1) up-regulates MPLKIP by phosphorylation at Thr120 (QGSPRTStPFGSGRV), Ser104 (SQQQFGYsPGQQQTH), Ser93 (YPGSYSRsPAGSQQQ).
  Evidence (PMID 17310276; Homo sapiens): Ttdn1 is phosphorylated by cdk1 in vitro and in vivo. Ttdn1 is phosphorylated at multiple residues, including ser93 and ser104. Mutation of thr120 of ttdn1 abolishes its interaction with plk1, suggesting phosphorylation of thr120 in the consensus plk1-binding motif is required for its interaction with plk1